Pathway figure: Proposed signal transduction pathways involved in PKC-mediated SRE activation
Paper: Novel Roles of Specific Isoforms of Protein Kinase C in Activation of the c-fos Serum Response Element. Jae-Won Soh, et al. Mol Cell Biol. 1999 Feb;19(2):1313-1324. PMC116060, FIG. 6
Candidate Homo sapiens genes, from OCR of the figure and alias matching: RAC1, RHOA, SRF

Caption: Proposed signal transduction pathways involved in PKC-mediated SRE activation. Various external stimuli can lead to activation of the three indicated MAP kinase (MAPK) pathways (p38, ERK, and JNK) and also the rhoA pathway. These, in turn, lead to activation of the transcription factors TCF and SRF, which form a ternary complex with the SRE promoter element of the c-fos gene. The data presented in this paper provide evidence that PKC-α and PKC-ɛ play important roles in both the c-Raf-MEK1-ERK and MEKK1-SEK1-JNK pathways, leading to activation of the TCF transcription factor. PKC-α and PKC-ɛ also appear to act downstream of rhoA in the pathway leading to activation of the SRF transcription factor. The precise mechanism by which PKC-α and PKC-ɛ activate c-Raf and MEKK1 is not known, nor are the intermediate steps in the rhoA pathway.
